Pathway figure: Clinical Manifestations and Molecular Backgrounds of Parkinson's Disease Regarding Genes Identified From Familial and Population Studies
Paper: Clinical Manifestations and Molecular Backgrounds of Parkinson's Disease Regarding Genes Identified From Familial and Population Studies. Kenya Nishioka, et al. Front Neurol. 2022;13:764917. PMC9201061, F2
Candidate Homo sapiens genes, from OCR of the figure and alias matching: LRRK2, SNCA, VPS13C
Candidate Mus musculus genes, from OCR of the figure and alias matching: Lrrk2, Snca, Vps13c

Caption: Working hypothesis for LB formation and neuronal cell death in PD. Aging, oxidative stress, and mitochondrial dysfunction lead to dysregulation of the trans-Golgi network (TGN) and endo-lysosomes in neurons, ultimately impairing the removal of the precursor of pathogenic α-synuclein (protofibrils) through ubiquitin-proteasome pathway and autophagy, promoting LB formation, and propagating pathogenic α-synuclein to neighboring neurons. Mutations in PD causative genes and risk-related genes (VPS13C, LRRK2, SNCA, and GBA1) accelerate oxidative stress, mitochondrial dysfunction, and dysregulation of the TGN and endo-lysosomes.
